mir219-1 (ZFIN:ZDB-MIRNAG-081208-20)
Organism: Danio rerio
Type: Gene Ontology causal activity model

Annotated activities:
- mir219-1 acts causally upstream of or within oligodendrocyte development [PMID 20223198]